secramine A
organism not stated, Comparative Toxicogenomics Database, MeSH C508970

Secramine A results in decreased activity of protein:
- CDC42 (PMID 19430526)
